MNXR169123: phosphohistidine phosphatase

Reaction: N(tele)-phospho-L-histidyl-[protein] + H2O = L-histidyl-[protein] + phosphate
Not balanced or not checked.
Compounds:
- N(tele)-phospho-L-histidyl-[protein] (MNXM1090215; rheaG:10719)
- H2O (WATER; mnx:WATER), H2O, charge 0, SMILES [H]O[H]
- L-histidyl-[protein] (MNXM1091306; rheaG:9745)
- phosphate (MNXM9; chebi:43474), HO4P, charge -2, SMILES [H]OP(=O)([O-])[O-]
EC numbers: 3.9.1.3 (phosphohistidine phosphatase)

The same reaction in each source database:
- Rhea 47960: N(tele)-phospho-L-histidyl-[protein] + H2O = L-histidyl-[protein] + phosphate
